ERO1-like protein alpha (gene ERO1L, UniProt Q96HE7, HMDBP08269, locus 14q22.1); also called ERO1-L, ERO1-L-alpha, Endoplasmic oxidoreductin-1-like protein, Oxidoreductin-1-L-alpha

Organism: Homo sapiens
EC: 1.8.3.2
Location: Peripheral membrane protein; Endoplasmic reticulum membrane; Lumenal side
General function: Involved in protein binding
Specific function: Essential oxidoreductase that oxidizes proteins in the endoplasmic reticulum to produce disulfide bonds. Acts by oxidizing directly P4HB/PDI isomerase through a direct disulfide exchange. Does not act as a direct oxidant of folding substrate, but relies on P4HB/PDI to transfer oxidizing equivalent. Associates with ERP44 but not with GRP54, demonstrating that it does not oxidize all PDI related proteins and can discriminate between PDI and related proteins. Its reoxidation probably involves electron transfer to molecular oxygen via FAD. Acts independently of glutathione. May be responsible for a significant proportion of reactive oxygen species (ROS) in the cell, thereby being a source of oxidative stress. Required for the folding of immunoglobulin proteins. Responsible for the release of the unfolded cholera toxin from reduced P4HB/PDI in case of infection by V.cholerae, thereby playing a role in retrotranslocation of the toxin
Domains: ERO1 (PF04137)

Associated metabolites:
FAD

Gene Ontology:
Component: endoplasmic reticulum membrane; organelle membrane; membrane; cell part
Function: oxidoreductase activity, acting on a sulfur group of donors, disulfide as acceptor; oxidoreductase activity, acting on a sulfur group of donors; fad or fadh2 binding; oxidoreductase activity; adenyl nucleotide binding; purine nucleoside binding; protein binding; nucleoside binding; catalytic activity; binding
Process: protein thiol-disulfide exchange; protein folding; cellular protein metabolic process; protein metabolic process; metabolic process; macromolecule metabolic process; oxidation reduction

References:
PMID 19159218, PMID 14702039, PMID 15489334, PMID 12975309, PMID 12508121, PMID 11847130, PMID 14517240, PMID 10671517, PMID 11707280, PMID 10970843, PMID 10818100, PMID 11707400, PMID 12403808, PMID 12752442, PMID 15136577, PMID 15161913, PMID 15475357, PMID 18833192, PMID 18971943